Operon: leuO
Organism: Escherichia coli K-12 MG1655
Source: RegulonDB 14.5
Location: 84368-85312, forward strand
Promoter sequences: the transcription start is the capital letter

Genes in order:
1. leuO (b0076): DNA-binding transcriptional dual regulator LeuO

Transcription units:
- leuO, from promoter leuOp (sigma70), start -180 from leuO, sequence cgcggtagttatgattagattgttttcgcaacaaaaacattatggattattatgctgtggTaaatgactcattccacggca; activated by ppGpp, SlyA, LrhA, LeuO; repressed by H-NS. Strong evidence, PMID 15582999, 18055596, 32571968, 28252809.
- leuO, from promoter leuOp1, start -214 from leuO, sequence cacatttaatccattttgtagatgattgagtattcgcggtagttatgattagattgttttCgcaacaaaaacattatggat; activated by LrhA. Weak evidence, PMID 22295907, 32571968, 28252809.
- leuO, from promoter leuOp2, start -64 from leuO, sequence gttttccgaattttactcattttgctttttcttattttatatgcatgataaatcatattcTtcaggattatttctctgcat; activated by RcsB-BglJ, LeuO; repressed by H-NS, StpA, LeuO. Weak evidence, PMID 22295907, 32571968, 27695690, 28252809.
- leuO, from promoter leuOp3, start -70 from leuO, sequence ctttatgttttccgaattttactcattttgctttttcttattttatatgcatgataaatcAtattcttcaggattatttct; activated by LrhA. Strong evidence, PMID 15582999, 32571968, 28252809.
